fenvalerate
Labeo rohita, Comparative Toxicogenomics Database, MeSH C017690

Fenvalerate results in decreased activity of protein:
- ACHE (PMID 19778241)

Effects on cell and tissue processes:
- fenvalerate affects acetylcholine metabolic process, in Brain (PMID 19778241)
- fenvalerate affects acetylcholine metabolic process, in Gills (PMID 19778241)
- fenvalerate affects acetylcholine metabolic process, in Liver (PMID 19778241)
- fenvalerate affects acetylcholine metabolic process, in Muscles (PMID 19778241)
- [fenvalerate affects acetylcholine metabolic process] which results in increased abundance of Acetylcholine, in Brain (PMID 19778241)
- [fenvalerate affects acetylcholine metabolic process] which results in increased abundance of Acetylcholine, in Gills (PMID 19778241)
- [fenvalerate affects acetylcholine metabolic process] which results in increased abundance of Acetylcholine, in Liver (PMID 19778241)
- [fenvalerate affects acetylcholine metabolic process] which results in increased abundance of Acetylcholine, in Muscles (PMID 19778241)
- fenvalerate results in increased muscle contraction, in Muscles (PMID 19778241)
